ZNF93 (Homo sapiens): relations recorded in Comparative Toxicogenomics Database
This database curates links between chemicals and genes. Its gene-to-gene pairs are inferred by rule, often only because both genes are linked to the same chemical, so the cited papers may not show a direct effect.

ZNF93 has its expression controlled by NOG [PMID 27188386].
ZNF93 is affected by 2,2',4,4'-Tetrabromodiphenyl ether [PMID 19095052]; 2,3,7,8-tetrachlorodibenzodioxine [PMID 22574217]; Aflatoxin B2 alpha [PMID 30157460]; BKM120 [PMID 36139627]; CGP 52608 [PMID 28238834]; Resveratrol [PMID 23557933]; S-(1,2-dichlorovinyl)-L-cysteine [PMID 35811015]; acrylamide [PMID 32763439]; aflatoxin B1 [PMID 30157460]; arsenite(3-) [PMID 23974009]; benzo[a]pyrene [PMID 27901495]; butan-1-ol [PMID 29432896]; cisplatin [PMID 27594783]; crocidolite asbestos [PMID 29523930]; dorsomorphin [PMID 27188386]; doxorubicin [PMID 29803840]; entinostat [PMID 26272509, 27188386]; ethyl methanesulfonate [PMID 23649840]; hydrogen peroxide [PMID 20044591]; lipopolysaccharide [PMID 35811015]; methotrexate [PMID 24449571]; methyl methanesulfonate [PMID 23649840]; methylmercury chloride [PMID 28001369]; naphthoquinone [PMID 23811387]; panobinostat [PMID 26272509, 27188386].
ZNF93 is affected by phenylmercury acetate [PMID 26272509, 27188386]; potassium chromate [PMID 22714537]; silicon dioxide [PMID 25351596]; sodium arsenite [PMID 34032870]; sotorasib [PMID 36139627]; succimer [PMID 26378955]; sunitinib [PMID 31533062]; trametinib [PMID 36139627]; trichostatin A [PMID 24935251, 26272509, 27188386]; valproic acid [PMID 23179753, 24383497, 24935251, 25192806, 25979313, 26272509 and 2 more].
ZNF93 is in a complex with RORA.